Organism: Escherichia coli O139:H28 (strain E24377A / ETEC)

Sub-pathway: (S)-dihydroorotate from bicarbonate
Step 2 of 3: Aspartate carbamoyltransferase catalytic subunit, gene pyrB (EcE24377A_4818), UniProt A7ZVC7, EC 2.1.3.2
  carbamoyl phosphate + L-aspartate = N-carbamoyl-L-aspartate + phosphate + H(+) [RHEA:20013]
  Evidence for the pathway: by sequence model
Step 3 of 3: Dihydroorotase, gene pyrC (EcE24377A_1185), UniProt A7ZKG7, EC 3.5.2.3
  (S)-dihydroorotate + H2O = N-carbamoyl-L-aspartate + H(+) [RHEA:24296]
  Cofactors: Zn(2+)
  Function: Catalyzes the reversible cyclization of carbamoyl aspartate to dihydroorotate.
  Evidence for the pathway: by sequence model

Sub-pathway: orotate from (S)-dihydroorotate (quinone route)
Step 1 of 1: Dihydroorotate dehydrogenase (quinone), gene pyrD (EcE24377A_1060), UniProt A7ZK49, EC 1.3.5.2
  (S)-dihydroorotate + a quinone = orotate + a quinol [RHEA:30187]
  Cofactors: FMN
  Location: Cell membrane; Peripheral membrane protein
  Function: Catalyzes the conversion of dihydroorotate to orotate with quinone as electron acceptor.
  Evidence for the pathway: by sequence model

Sub-pathway: UMP from orotate
Step 1 of 2: Orotate phosphoribosyltransferase, gene pyrE (EcE24377A_4143), UniProt A7ZTJ3, EC 2.4.2.10
  orotidine 5'-phosphate + diphosphate = orotate + 5-phospho-alpha-D-ribose 1-diphosphate [RHEA:10380]
  Cofactors: Mg(2+)
  Evidence for the pathway: by sequence model
Step 2 of 2: Orotidine 5'-phosphate decarboxylase, gene pyrF (EcE24377A_1484), UniProt A7ZLA2, EC 4.1.1.23
  orotidine 5'-phosphate + H(+) = UMP + CO2 [RHEA:11596]
  Evidence for the pathway: by sequence model

Pathway: UMP biosynthesis via de novo pathway (pyrimidine metabolism) in Escherichia coli O139:H28 (strain E24377A / ETEC).
